MNXR137613: acyl-[acyl-carrier-protein] synthetase (n-C15:0)

Reaction: diphosphate (MNXM11) + AMP (MNXM728294) + pentadecanoyl-ACP (n-C15:0ACP) (MNXM8998) = ATP (MNXM3) + ACP (MNXM740696) + pentadecanoate (n-C15:0) (MNXM8997)
Not balanced or not checked.
Compounds:
- diphosphate (MNXM11; chebi:33019), HO7P2, charge -3, SMILES [H]OP(=O)([O-])OP(=O)([O-])[O-]
- AMP (MNXM728294; chebi:456215), C10H12N5O7P, charge -2, SMILES NC1=NC=NC2=C1N=CN2[C@@H]1O[C@H](COP(=O)([O-])[O-])[C@@H](O)[C@H]1O
- pentadecanoyl-ACP (n-C15:0ACP) (MNXM8998; seedM:cpd17029)
- ATP (MNXM3; chebi:30616), C10H12N5O13P3, charge -4, SMILES NC1=NC=NC2=C1N=CN2[C@@H]1O[C@H](COP(=O)([O-])OP(=O)([O-])OP(=O)([O-])[O-])[C@@H](O)[C@H]1O
- ACP (MNXM740696; seedM:cpd11493)
- pentadecanoate (n-C15:0) (MNXM8997; seedM:cpd17034)
EC numbers: 6.2.1.20 (long-chain-fatty-acid--[acyl-carrier-protein] ligase)

The same reaction in each source database:
- ModelSEED rxn13656 (acyl-[acyl-carrier-protein] synthetase (n-C15:0); AACPS6): ATP + ACP + pentadecanoate (n-C15:0) = PPi + AMP + pentadecanoyl-ACP (n-C15:0ACP)
